MNXR110877: mugineic acid,2-oxoglutarate:oxygen oxidoreductase (3-hydroxylating)

Reaction: 2-oxoglutarate + mugineate + O2 = CO2 + H(+) + succinate + 3-epihydroxymugineate
Mass and charge balanced.
Compounds:
- 2-oxoglutarate (MNXM1368744; chebi:16810), C5H4O5, charge -2, SMILES O=C([O-])CCC(=O)C(=O)[O-]
- mugineate (MNXM2400; chebi:77826), C12H19N2O8, charge -1, SMILES O=C([O-])[C@@H]([NH2+]CC[C@H](O)C(=O)[O-])[C@@H](O)C[NH+]1CC[C@H]1C(=O)[O-]
- O2 (MNXM735438; chebi:15379), O2, charge 0, SMILES O=O
- CO2 (MNXM13; chebi:16526), CO2, charge 0, SMILES O=C=O
- H(+) (MNXM1; mnx:PROTON), H, charge 1, SMILES [H+]
- succinate (MNXM25; chebi:30031), C4H4O4, charge -2, SMILES O=C([O-])CCC(=O)[O-]
- 3-epihydroxymugineate (MNXM4330; chebi:58488), C12H18N2O9, charge -2, SMILES O=C([O-])[C@@H]([NH2+]CC[C@H](O)C(=O)[O-])[C@@H](O)CN1C[C@H](O)[C@H]1C(=O)[O-]
EC numbers: 1.14.11.25 (mugineic-acid 3-dioxygenase)

The same reaction in each source database:
- KEGG R07186 (mugineic acid,2-oxoglutarate:oxygen oxidoreductase (3-hydroxylating)): Mugineic acid + 2-Oxoglutarate + Oxygen <=> 3-Epihydroxymugineic acid + Succinate + CO2
- MetaCyc RXN-7982: mugineate + 2-oxoglutarate + dioxygen => 3-epihydroxymugineate + succinate + CO2
- Rhea 14509: mugineate + 2-oxoglutarate + O2 = 3-epihydroxymugineate + succinate + CO2 + H(+)
- ModelSEED rxn04967 (mugineic acid,2-oxoglutarate:oxygen oxidoreductase (3-hydroxylating); IDS2; R07186; mugineic-acid 3-dioxygenase): O2 + 2-Oxoglutarate + Mugineic acid = CO2 + Succinate + 3-Epihydroxymugineic acid
